MNXR133000: indolepyruvate decarboxylase

Reaction: CO2 (MNXM13) + 4-methylbenzaldehyde (MNXM4077) = 4-Methylbenzoylformic acid (MNXM166416)
Mass and charge balanced.
EC numbers: 4.1.1.74 (indolepyruvate decarboxylase)

The same reaction in each source database:
- SABIO-RK 6856: 4-Methylbenzoylformic acid = CO2 + p-Tolualdehyde
